MNXR148190: CMP-N-acetylneuraminate:lactosylceramide alpha-2,6-N-acetylneuraminyltransferase

Reaction: CMP + GM3 = CMP-N-acetylneuraminate + Lactosylceramide
Not balanced or not checked.
Compounds:
- CMP (MNXM1103302; chebi:60377), C9H12N3O8P, charge -2, SMILES NC1=NC(=O)N([C@@H]2O[C@H](COP(=O)([O-])[O-])[C@@H](O)[C@H]2O)C=C1
- GM3 (MNXM735286; keggG:G01185)
- CMP-N-acetylneuraminate (MNXM728327; keggG:G10616)
- Lactosylceramide (MNXM732117; keggG:G00092)
EC numbers: 2.4.3.1 (beta-galactoside alpha-(2,6)-sialyltransferase)

The same reaction in each source database:
- KEGG R06121 (CMP-N-acetylneuraminate:lactosylceramide alpha-2,6-N-acetylneuraminyltransferase): Lactosylceramide + CMP-N-acetylneuraminate <=> GM3 + CMP
